Caption: Low pO2 affects the activity of biomarkers of CRC. Low pO2 affects the activity of biomarkers of CRC via affecting ROS-mediated multiple pathways or CK20 pathway. The effects of these biomarkers lead to poor differentiation, cell proliferation, and angiogenesis.
Paper: Partial Oxygen Pressure Affects the Expression of Prognostic Biomarkers HIF-1 Alpha, Ki67, and CK20 in the Microenvironment of Colorectal Cancer Tissue. Lirong Zhang, et al. Oxid Med Cell Longev. 2016;2016:1204715. PMC5126433, Figure 7
Pathway figure: Low pO2 affects the activity of biomarkers of CRC
